AAK1
Type: protein
Organism: Homo sapiens
Identifier: Q2M2I8
Protein name: AP2-associated protein kinase 1

Curated causal relations that act on it:
1. AP-2 complex (complex: AP2A2, AP2S1, AP2B1, AP2M1) up-regulates the activity of AAK1 by binding.
  Evidence (PMID 15496985; Rattus norvegicus, brain): We therefore characterised protein ligands using liquid chromatography tandem mass spectrometry (LC‐MS/MS) and confirmed this using Western blotting to recognise both major and minor bands. Some of the more minor interactors are very strongly enriched (AAK, auxilin, Dab2, eps15, epsin1 and synaptojanin170). All these enriched proteins have multiple copies of short alpha‐appendage interaction motifs
2. STK38 (Serine/threonine-protein kinase 38) up-regulates the activity of AAK1 by phosphorylation at Ser637 (AGHRRILsDVTHSAV).
  Evidence (PMID 22445341; Mus musculus, brain): We identified 5 potential NDR1 substrates in the mouse brain and chose two for functional validation. We show that one NDR1 substrate is another kinase, AP-2 associated kinase-1 (AAK1) which regulates dendritic branching as a result of NDR1 phosphorylation. Another substrate is the Rab8 guanine nucleotide exchange factor (GEF) Rabin8 (a Sec2p homolog) which we find is involved in spine synapse formation. AAK1 phosphorylation regulates dendrite branching and length